Text mining of the figure suggests these Homo sapiens genes: CDKN2A, H3P10, CDKN1A, TCEAL1, NSG1, H3P16, CDKL1, CDKL2, CDKL3, CDKL4, CDKL5, CDK3, CDK4, CDK5, CDK6, CDK7, CDK8, CDK9, CDK10, CDK11A, CDK11B, CDK12, CDK13, CDK14, CDK15, CDK16, CDK17, CDK18, CDK19, CDK20, CDK1, CDK2, E2F1, E2F2, E2F3, E2F4, E2F5, E2F6, E2F7, E2F8, WARS1

Caption: Schematic showing basic cyclin-CDK signaling pathway and mechanism of action of CDK inhibitors Made in BioRender.
Paper: CDK 4/6 inhibitors for the treatment of meningioma. Jacob S. Young, et al. Front Oncol. 2022;12:931371. PMC9354681, F1
Pathway figure: CDK 4/6 inhibitors for the treatment of meningioma
